xanthorrhizol
Homo sapiens, Comparative Toxicogenomics Database, MeSH C120248

Xanthorrhizol results in increased expression of protein:
- BAD, BAX, CYCS, NFKBIA (PMID 34664399)

Xanthorrhizol results in decreased expression of protein:
- BCL2, BCL2L1, CHUK (PMID 34664399)

Xanthorrhizol results in increased activity of protein:
- CASP9 (PMID 34664399)

Interactions in context:
- benzoylcarbonyl-aspartyl-glutamyl-valyl-aspartyl-fluoromethyl ketone inhibits the reaction [xanthorrhizol results in increased expression of and results in increased activity of CASP3 protein] (PMID 34664399)
- xanthorrhizol results in increased expression of and results in increased activity of CASP3 protein (PMID 34664399)

Effects on cell and tissue processes:
- xanthorrhizol results in decreased activation of protein kinase B activity, in A549 Cells (PMID 34664399)
- xanthorrhizol results in increased cytoplasmic sequestering of NF-kappaB, in A549 Cells (PMID 34664399)
- [xanthorrhizol results in increased cytoplasmic sequestering of NF-kappaB] which affects the localization of RELA protein, in A549 Cells (PMID 34664399)
- xanthorrhizol results in increased glutathione metabolic process, in A549 Cells (PMID 34664399)
- [xanthorrhizol results in increased glutathione metabolic process] which results in decreased abundance of Glutathione, in A549 Cells (PMID 34664399)
- xanthorrhizol results in increased lipid oxidation, in A549 Cells (PMID 34664399)
- [xanthorrhizol results in increased lipid oxidation] which results in increased abundance of Thiobarbituric Acid Reactive Substances, in A549 Cells (PMID 34664399)
- xanthorrhizol results in increased negative regulation of ATP biosynthetic process, in A549 Cells (PMID 34664399)
- xanthorrhizol results in increased negative regulation of cell population proliferation, in A549 Cells (PMID 34664399)
- xanthorrhizol results in increased negative regulation of cell population proliferation, in Lung, Epithelial Cells, Cell Line, Transformed (PMID 34664399)
- xanthorrhizol results in increased negative regulation of mitochondrial membrane potential, in A549 Cells (PMID 34664399)
- xanthorrhizol results in increased negative regulation of phosphatidylinositol 3-kinase signaling, in A549 Cells (PMID 34664399)
- xanthorrhizol results in increased positive regulation of apoptotic process, in A549 Cells (PMID 34664399)
- xanthorrhizol results in increased positive regulation of DNA catabolic process, in A549 Cells (PMID 34664399)
- xanthorrhizol results in increased positive regulation of reactive oxygen species biosynthetic process, in A549 Cells (PMID 34664399)
